# ferric-chelate reductase (NADPH)
KEGG ortholog K07229
Symbol: yqjH
EC: 1.16.1.9

[Functional classification]
- KEGG Orthology (KO) > Not Included in Pathway or Brite > Unclassified: metabolism > Enzymes with EC numbers
- Enzymes > 1. Oxidoreductases > 1.16  Oxidizing metal ions > 1.16.1  With NAD+ or NADP+ as acceptor > 1.16.1.9  ferric-chelate reductase (NADPH)

[Genes in model organisms]
- Escherichia coli K-12 MG1655: nfeF

[Cross-references]
- COG: COG2375

[References]
- Wang S et al. Fur and the novel regulator YqjI control transcription of the ferric reductase gene yqjH in Escherichia coli. J Bacteriol 193:563-74 (2011) PMID:21097627
- Miethke M et al. The siderophore-interacting protein YqjH acts as a ferric reductase in different iron assimilation pathways of Escherichia coli. Biochemistry 50:10951-64 (2011) PMID:22098718
